Organism: Homo sapiens
Source: UniProt family, family

Members (3):
PUS1, PUS3, PUSL1

Category: TRNA pseudouridine synthase TruA